Regulated entity: CASKIN1
Type: protein
Organism: Homo sapiens
Identifier: Q8WXD9
Protein name: Caskin-1

Curated causal relations that act on it:
- EPHB1 (Ephrin type-B receptor 1) up-regulates the activity of CASKIN1 by phosphorylation at Tyr296 (TKDYCNNyDLTSLNV), Tyr336 (TGNDRVGyFPSSLGE).
  Evidence (PMID 23181695; Chlorocebus aethiops, COS-7 cell): EphB1 phosphorylates Caskin1 on tyrosine 296 and 336. Tyrosine phosphorylated Caskin1 then likely promotes reorganization of the actin cytoskeleton leading to spine formation.